cysK
Bacillus subtilis 168, DBTBS 4.1

Genes
Genes Synonyms Direction Genome position Function COG ID
cysK
+ 81771..82697 COG0031E

Operon evidence: Northern blotting (1.0 kb transcript), RNAse protection assay of the 3' end of the mRNA.
Reference: De Sazieu A, et al. (1997), Nguyen TT, et al. (2009), BSORF
Comments: BSORF shows additional transcripts starting further upstream, but terminating at the same position. The RNAse protection assay showed that transcription terminates at the last T of the T-stretch TTTTTTT. This terminator is slightly leaky.

Promoters

Binding factor Regulation Location Absolute position Binding seq.(cis-element) Experimental evidence
SigA Promoter -41:+8 81690..81738 AAGTGATTGACAAAAAATTTTGAAATTGATAGATTATATACATAATACC Van der Ploeg JR, et al. (2001): PE
YrzC Negative -10:+40 81721..81770 GATTATATACATAATACCAATACAAATAGTCGGAAATTGAGGTGTCGAGA Even S, et al. (2006): GS HM AR

Terminator

Terminator sequence Absolute position Position from stop codon Free energy [kcal/mol] Downstream of
CAAAACTCCCGGTTCGCCGGGAGTTTTTTTATATTTCG
     >>>>>>>    <<<<<<<
82710..82727
13..30
-15.6
cysK
